PLCE1, phospholipase C, epsilon 1 (Homo sapiens)
================================================

Lipid-related gene in the LIPID MAPS Proteome Database (LMP005023). Gene ID 51196. UniProt Q9P212.

Synonyms: NPHS3; PLCE; PPLC
Map Location: 10q23
EC Number: 3.1.4.11
Summary: This gene encodes a phospholipase enzyme that catalyzes the hydrolysis of phosphatidylinositol-4,5-bisphosphate to generate two second messengers: inositol 1,4,5-triphosphate (IP3) and diacylglycerol (DAG). These second messengers subsequently regulate various processes affecting cell growth, differentiation, and gene expression. This enzyme is regulated by small monomeric GTPases of the Ras and Rho families and by heterotrimeric G proteins. In addition to its phospholipase C catalytic activity, this enzyme has an N-terminal domain with guanine nucleotide exchange (GEF) activity. Mutations in this gene cause early-onset nephrotic syndrome; characterized by proteinuria, edema, and diffuse mesangial sclerosis or focal and segmental glomerulosclerosis. Alternative splicing results in multiple transcript variants encoding distinct isoforms.[provided by RefSeq, Sep 2009]
Catalytic Activity: 1-phosphatidyl-1D-myo-inositol 4,5- bisphosphate + H(2)O = 1D-myo-inositol 1,4,5-trisphosphate + diacylglycerol. {ECO
Cofactor: Name=Ca(2+); Xref=ChEBI
Disease: Nephrotic syndrome 3 (NPHS3) [MIM
Enzyme Regulation: Activated by the heterotrimeric G-protein subunits GNA12, GNA13 and GNB1-GNG2. Activated by HRAS, RAP1A, RHOA, RHOB, RHOC, RRAS and RRAS2. Activated by the G(s)-coupled GPCRs ADRB2, PTGER1 and CHRM3 through cyclic-AMP formation and RAP2B activation. Inhibited by G(i)-coupled GPCRs. {ECO
Function: The production of the second messenger molecules diacylglycerol (DAG) and inositol 1,4,5-trisphosphate (IP3) is mediated by activated phosphatidylinositol-specific phospholipase C enzymes. PLCE1 is a bifunctional enzyme which also regulates small GTPases of the Ras superfamily through its Ras guanine- exchange factor (RasGEF) activity. As an effector of heterotrimeric and small G-protein, it may play a role in cell survival, cell growth, actin organization and T-cell activation. {ECO
Induction: Overexpressed during heart failure.
Similarity: Contains 1 C2 domain. {ECO
Similarity: Contains 1 PI-PLC X-box domain. {ECO
Similarity: Contains 1 PI-PLC Y-box domain. {ECO
Similarity: Contains 1 Ras-GEF domain. {ECO
Similarity: Contains 2 Ras-associating domains.
Subcellular Location: Cytoplasm, cytosol. Cell membrane. Golgi apparatus membrane. Note=Recruited to plasma membrane by activated HRAS and RAP2. Recruited to perinuclear membrane by activated RAP1A. Isoform 1 and isoform 2 associates with Golgi membranes.
Subunit: Interacts with RHOA (By similarity). Interacts with IQGAP1, HRAS, RAP1A, RAP2A, RAP2B and RRAS. {ECO
Tissue Specificity: Widely expressed. Isoform 1 is broadly expressed and only absent in peripheral blood leukocytes. Isoform 2 is specifically expressed in placenta, lung and spleen. {ECO
KEGG pathways: cAMP signaling pathway; Rap1 signaling pathway; Ras signaling pathway; Thyroid hormone signaling pathway
GO function: calcium ion binding (IEA); enzyme binding (IPI); guanyl-nucleotide exchange factor activity (TAS); phosphatidylinositol phospholipase C activity (IDA); phospholipase C activity (IDA); Ras GTPase binding (TAS); receptor signaling protein activity (TAS)
GO process: activation of MAPK activity (IDA); calcium-mediated signaling (NAS); cell proliferation (NAS); cytoskeleton organization (NAS); diacylglycerol biosynthetic process (TAS); epidermal growth factor receptor signaling pathway (NAS); glomerulus development (IMP); heart development (TAS); inositol phosphate-mediated signaling (TAS); inositol phosphate metabolic process (TAS); lipid catabolic process (IEA); phospholipase C-activating G-protein coupled receptor signaling pathway (IDA); phospholipid metabolic process (IC); positive regulation of cytosolic calcium ion concentration (TAS); positive regulation of GTPase activity (TAS); protein kinase C-activating G-protein coupled receptor signaling pathway (NAS); Ras protein signal transduction (TAS); regulation of cell growth (TAS); regulation of G-protein coupled receptor protein signaling pathway (IDA); regulation of protein kinase activity (IDA); regulation of Ras protein signal transduction (IDA); regulation of smooth muscle contraction (TAS); small molecule metabolic process (TAS)
GO component: cytoplasm (IDA); cytosol (IDA); Golgi apparatus (IEA); plasma membrane (IDA)
Domains: 1-phosphatidylinositol 4,5-bisphosphate phosphodiesterase epsilon-1; C2 domain; EF-hand domain pair; PLC-like phosphodiesterase, TIM beta/alpha-barrel domain; Phosphoinositide phospholipase C family; Phospholipase C, phosphatidylinositol-specific , X domain; Phospholipase C, phosphatidylinositol-specific, Y domain; Phospholipase C, phosphoinositol-specific, EF-hand-like; Ras guanine nucleotide exchange factor domain; Ras guanine-nucleotide exchange factors catalytic domain; Ras-association; Ubiquitin-related domain